MNXR123641: fatty-acyl-CoA synthase system

Reaction: a stearoyl-[acp domain within a fatty acid synthase] (MNXM1089833) + NADP(+) (MNXM5) = H(+) (MNXM1) + O-(S-2E-octadecenoylpantetheine-4'-phosphoryl)-L-serine residue (MNXM728717) + NADPH (MNXM738702)
Mass and charge balanced.
Compounds:
- a stearoyl-[acp domain within a fatty acid synthase] (MNXM1089833; metacycM:Stearoyl-TYPE-I-FAS-ACPs), C32H59N3O9PS*2, charge -1, SMILES [*]N[C@@H](COP(=O)([O-])OCC(C)(C)[C@@H](O)C(=O)NCCC(=O)NCCSC(=O)CCCCCCCCCCCCCCCCC)C([*])=O
- NADP(+) (MNXM5; chebi:58349), C21H25N7O17P3, charge -3, SMILES NC(=O)C1=CC=C[N+]([C@@H]2O[C@H](COP(=O)([O-])OP(=O)([O-])OC[C@H]3O[C@@H](N4C=NC5=C4N=CN=C5N)[C@H](OP(=O)([O-])[O-])[C@@H]3O)[C@@H](O)[C@H]2O)=C1
- H(+) (MNXM1; mnx:PROTON), H, charge 1, SMILES [H+]
- O-(S-2E-octadecenoylpantetheine-4'-phosphoryl)-L-serine residue (MNXM728717; chebi:78489), C32H57N3O9PS*2, charge -1, SMILES [*]N[C@@H](COP(=O)([O-])OCC(C)(C)[C@@H](O)C(=O)NCCC(=O)NCCSC(=O)/C=C/CCCCCCCCCCCCCCC)C([*])=O
- NADPH (MNXM738702; chebi:57783), C21H26N7O17P3, charge -4, SMILES NC(=O)C1=CN([C@@H]2O[C@H](COP(=O)([O-])OP(=O)([O-])OC[C@H]3O[C@@H](N4C=NC5=C4N=CN=C5N)[C@H](OP(=O)([O-])[O-])[C@@H]3O)[C@@H](O)[C@H]2O)C=CC1
EC numbers: 2.3.1.86 (fatty-acyl-CoA synthase system)

The same reaction in each source database:
- MetaCyc RXN3O-5293: a stearoyl-[acp domain within a fatty acid synthase] + NADP+ <= a (2E)-octadec-2-enoyl-[acp domain within a fatty acid synthase] + NADPH + H+
